2-deoxy-D-ribose 1-phosphate degradation in Rhodospirillum rubrum (strain ATCC 11170 / ATH 1.1.1 / DSM 467 / LMG 4362 / NCIMB 8255 / S1)

Class: Carbohydrate degradation

Sub-pathway: D-glyceraldehyde 3-phosphate and acetaldehyde from 2-deoxy-alpha-D-ribose 1-phosphate
Step 2 of 2: Deoxyribose-phosphate aldolase, gene deoC (Rru_A2303), UniProt Q2RRZ2, EC 4.1.2.4
  2-deoxy-D-ribose 5-phosphate = D-glyceraldehyde 3-phosphate + acetaldehyde [RHEA:12821]
  Location: Cytoplasm
  Function: Catalyzes a reversible aldol reaction between acetaldehyde and D-glyceraldehyde 3-phosphate to generate 2-deoxy-D-ribose 5-phosphate.
  Evidence for the pathway: by sequence model
